Text mining of the figure suggests these Homo sapiens genes: SMO, IGFBP6, MYC, IL1B, MUC5AC, FOXC2, TWIST2, JAG2

Caption: Schematic illustration of Hh signaling and how pathogens may modify pathway activity. (A) In the absence of Hh ligand, the receptor Ptch inhibits Smo activation. Ci/Gli is retained in the cytoplasm tethered to microtubules (in flies) or primary cilia (in mammals) through a complex of several proteins, simplistically termed here as “transcription factor inhibitory complex” (TFIC). This complex promotes Ci/Gli phosphorylation, which results in partial proteolysis to a repressor form that can readily enter the nucleus and repress expression of some Gli targets. (B) When Hh ligand binds to Ptch, inhibition upon Smo is relieved and the C-terminus of Smo is phosphorylated which promotes the release of Ci/Gli from the TFIC. The activated form of Gli/Ci can enter the nucleus and activate expression of Hh targets. Examples of canonical Gli target genes as well as those involved specifically in proliferation, immunity, and migration are given. Helicobacter Pylori (H.p.) has been proposed to act, in part, by repressing expression of the Hh ligand. Influenza NS1 and HBV X protein have been proposed to interact directly with Gli/Ci, but the precise mechanism by which they affect transcriptional activity has not been fully elucidated. The diagram also shows the pathway components which can be inhibited by FDA-approved small molecules: Vidmodegib and Sonidegib inhibit the activity of Smo, whereas arsenic trioxide (ATO) inhibits the activity of Gli1/2.
Paper: The Hedgehog Signaling Pathway Emerges as a Pathogenic Target. Margery G. Smelkinson. J Dev Biol. 2017 Dec;5(4):14. PMC5713906, F1
Pathway figure: Hh signaling and how pathogens may modify pathway activity
